MNXR116634: reaction in the MetaNetX namespace

Reaction: a reduced two electron carrier + O2 + cadaverine = N-hydroxycadaverine + Acceptor + H2O
Not balanced or not checked.
Compounds:
- a reduced two electron carrier (MNXM36; metacycM:Donor-H2), H4*, charge 0, SMILES [H][*]([H])([H])[H]
- O2 (MNXM735438; chebi:15379), O2, charge 0, SMILES O=O
- cadaverine (MNXM943; chebi:58384), C5H16N2, charge 2, SMILES [NH3+]CCCCC[NH3+]
- N-hydroxycadaverine (MNXM8919; chebi:50440), C5H14N2O, charge 0, SMILES NCCCCCNO
- Acceptor (MNXM8975; keggC:C00028)
- H2O (WATER; mnx:WATER), H2O, charge 0, SMILES [H]O[H]

The same reaction in each source database:
- MetaCyc RXN-10995: cadaverine + dioxygen + a reduced two electron carrier => N-hydroxycadaverine + H2O + an oxidized electron carrier + H+
- ModelSEED rxn46965: O2 + Cadaverine + Donor-H2 = H2O + H+ + Acceptor + 1-amino-5-hydroxyaminopentane
